One subsystem of Imam2011_RhodobacterSphaeroides_MetabolicNetwork (BioModels MODEL1106220000), a genome-scale metabolic model of Cereibacter sphaeroides: 2 reactions and 4 genes.

1. 3-hydroxybutyryl-CoA dehydrogenase
   (S)-3-Hydroxybutanoyl-CoA + NAD → Acetoacetyl-CoA + NADH + H  (cytosol)
   Genes: RSP_1687 or RSP_2196

2. poly-beta-hydroxybutyrate polymerase
   (R)-3-Hydroxybutanoyl-CoA ⇌ Poly-beta-hydroxybutyrate + CoA  (cytosol)
   Genes: RSP_0382 or RSP_1257

Genes: RSP_1687, RSP_2196, RSP_0382, RSP_1257

Subsystem: PHB Synthesis